4-chlorohippuric acid
Sus scrofa, Comparative Toxicogenomics Database, MeSH C027366

Effects on cell and tissue processes:
- [Bungarotoxins affects metabolic process] which results in increased abundance of 4-chlorohippuric acid, in Serum (PMID 34343594)
